MetaCyc pathway class: Phosphopantothenate Biosynthesis

ModelSEED biochemistry holds 12 reactions in this class.

Broader classes: Vitamin Biosynthesis; Cofactor, Prosthetic Group, Electron Carrier, and Vitamin Biosynthesis

Pathways whose reactions all fall in this class (3):
- phosphopantothenate biosynthesis I (6 reactions)
- phosphopantothenate biosynthesis II (5 reactions)
- phosphopantothenate biosynthesis III (archaebacteria) (4 reactions)